Reaction: 3-Ethoxy-2-hydroxybutanoylglutathione = 1,1-dihydroxy-3-ethoxy-2-butanone + glutathione
Not balanced or not checked.
Compounds:
- 3-Ethoxy-2-hydroxybutanoylglutathione (MNXM166167; sabiorkM:27123)
- 1,1-dihydroxy-3-ethoxy-2-butanone (MNXM32014; chebi:59052), C6H12O4, charge 0, SMILES CCOC(C)C(=O)C(O)O
- glutathione (MNXM490899; chebi:57925), C10H16N3O6S, charge -1, SMILES [NH3+][C@@H](CCC(=O)N[C@@H](CS)C(=O)NCC(=O)[O-])C(=O)[O-]

The same reaction in each source database:
- SABIO-RK: Reduced glutathione + Kethoxal = 3-Ethoxy-2-hydroxybutanoylglutathione

Names: lactoylglutathione lyase
EC numbers: 4.4.1.5 (lactoylglutathione lyase)
Source identifiers: SABIO-RK 11875
MetaNetX MNXR130875
